Fatty acid biosynthesis (heptadecenoic acid in Acinetobacter baumannii ATCC 19606 = CIP 70.34 = JCM 6841
Subsystem of Curated model of A. baumannii ATCC 19606 (BioModels MODEL2406250008), a genome-scale metabolic model of Acinetobacter baumannii ATCC 19606 = CIP 70.34 = JCM 6841. It holds 1 reaction and 8 genes.

1. synthesis of heptadecenoyl-[acyl-carrier protein] (R177), EC 1.1.1.100, 1.3.1.9, 2.3.1.41, 2.3.1.180, 4.2.1.-
   Propanoyl-[acyl-carrier protein] + 7 Malonyl-[acyl-carrier protein] + 13 NADPH -> 13 NADP+ + Heptadecenoyl-[acyl-carrier protein] + 7 CO2 + 7 Acyl-carrier protein  (cytoplasm)
   Genes: PROKKA_03462 and PROKKA_00604 and (PROKKA_03267 or PROKKA_02588 or PROKKA_02772 or PROKKA_00377) and PROKKA_00091 and PROKKA_02657

Genes: PROKKA_03462, PROKKA_00604, PROKKA_03267, PROKKA_02588, PROKKA_02772, PROKKA_00377, PROKKA_00091, PROKKA_02657